Automatic matches of the figure's words to Homo sapiens gene names (unchecked): ATR, ANTXR1, MMAB, SERPINA2, CHEK1, SSB, NR2E3, WARS1, DNAH5, PCBD1, DNAI1, DNAAF3

Caption: The consequences of ATR inhibition and malfunction of the S-phase checkpoint. A disrupted ATR/Chk1 pathway does not arrest the cell in the S phase and allows cycle progression with under-replicated DNA. This causes the accumulation of SSBs and DSBs, fork collapse, and deregulation of the inhibition of late origin firing. Moreover, a lack of radical maintenance and inhibition of new RNR synthesis leads to the accumulation of HU-induced ROS. The circled images show anaphase aberrations detected using Feulgen staining (top) and the accumulation of ROS (H2O2) in the cytoplasm in DAB-stained root meristem cells [] (bottom) of Vicia faba subsp. minor. The experimental procedure for 3,3-diaminobenzidine (DAB) staining (to detect H2O2 by means of DAB polymerization) was as follows: roots of V. faba were submerged in Tris-buffered (10 mM Tris, 10 mM EDTA-2Na, 100 mM NaCl) DAB-HCl (1 mg mL−1; pH 7.5) dissolved in distilled water or in 2.5 mM HU (HU-treated plants). Following 24 h incubation, excised 3 mm root tips were fixed for 45 min in PBS-buffered 4% paraformaldehyde (20 °C), washed (3 times) with PBS, and placed in citric acid-buffered 2.5% pectinase (pH 5.0; 37 °C for 45 min). Digested root meristem cells were washed with PBS and squashed onto microscope slides in a mixture of glycerol and PBS (9:1; v/v). Production of H2O2 was observed under the microscope as reddish-brown areas in the cells (indicated by a black arrow in the circled image).
Paper: Hydroxyurea—The Good, the Bad and the Ugly. Marcelina W. Musiałek, et al. Genes (Basel). 2021 Jul;12(7):1096. PMC8304116, F4
Pathway figure: Hydroxyurea—The Good, the Bad and the Ugly
